Relations of Homo sapiens USP24 in Comparative Toxicogenomics Database, through Pathway Commons
Pathway Commons computed the links between genes from records about chemicals. Many just mean that two genes share a chemical or a treatment in the cited papers.

USP24 has its expression controlled by INS [PMID 28628672].
USP24 is affected by (-)-epigallocatechin 3-gallate [PMID 22079256]; 2,2',4,4'-Tetrabromodiphenyl ether [PMID 31675489]; 2,4,6-tribromophenol [PMID 31675489]; 2-methylcholine [PMID 21179406]; 3-isobutyl-1-methyl-7H-xanthine [PMID 28628672]; 4,4'-sulfonyldiphenol [PMID 34186270]; Arsenic [PMID 35994080]; Bisphenol B [PMID 34186270]; CGP 52608 [PMID 28238834]; FR900359 [PMID 37730182]; N,N,N',N'-tetrakis(2-pyridylmethyl)ethylenediamine [PMID 12756304]; Resveratrol [PMID 23557933]; aristolochic acid A [PMID 33212167]; auramine O [PMID 28722353]; benzo[a]pyrene [PMID 27901495]; benzo[a]pyrene diol epoxide I [PMID 19150397, 26238291]; bisphenol A [PMID 28628672, 31601247, 31675489, 33376534, 34186270]; bisphenol F [PMID 28628672, 34186270]; butanal [PMID 26079696]; cadmium atom [PMID 35301059]; caffeine [PMID 35688186]; cisplatin [PMID 27392435, 27594783]; cyclosporin A [PMID 20106945]; decabromodiphenyl ether [PMID 31675489]; dexamethasone [PMID 28628672].
USP24 is affected by ethyl methanesulfonate [PMID 23649840]; indometacin [PMID 28628672]; irinotecan [PMID 18927307]; ivermectin [PMID 32959892]; nickel atom [PMID 25583101]; paracetamol [PMID 21420995, 33387578]; potassium chromate [PMID 22079256]; ribonucleotide; sunitinib [PMID 31533062]; trichostatin A [PMID 24935251, 28542535]; valproic acid [PMID 23179753, 25979313, 28001369]; zoledronic acid [PMID 20977926].
USP24 is in a complex with RORA.